EC 3.4.22.56: caspase-3 (BRENDA) (part 8 of 13)
Reaction: strict requirement for an Asp residue at positions P1 and P4. It has a preferred cleavage sequence of Asp-Xaa-Xaa-Asp-/- with a hydrophobic amino-acid residue at P2 and a hydrophilic amino-acid residue at P3, although Val or Ala are also accepted at this position

Inhibitors (-) (continued):
- N-carbobenzyloxy-VAD-fluoromethyl ketone; Homo sapiens [Hsiao 2009, Coiras 2008]
- N-carbobenzyloxy-VAD-fluoromethyl ketone (a general caspase inhibitor); Mus musculus, Homo sapiens [Jen 2009, Alam 2009]
- N-carbobenzyloxy-VAD-fluoromethyl ketone (a generic caspase inhibitor, that effectively blocks FasL-induced cleavage of caspase-3 and completely prevents FasL-induced degradation of Grx1); Homo sapiens [Anathy 2009]
- N-ethyl-3-oxo-1,2-benzothiazole-2(3H)-carboxamide; Homo sapiens [Liu 2013]
- N-propyl-(S)-5-[1-(2-methoxymethylpyrrolidinyl)sulfonyl]isatin; Homo sapiens [Podichetty 2009]
- N-propyl-N'-(1,3,4-trioxo-1,2,3,4-tetrahydroisoquinolin-6-yl)succinamide (50% inhibition at 59 nM); Homo sapiens [Chen 2006]
- N-tosyl-L-phenylalaninyl-chloromethylketone (TPCK, a serine protease inhibitor and potent but nonspecific inhibitor of mature caspases, enhances caspase-3 processing although it substantially inhibits caspase-3 enzymatic DEVDase activity in HL-60 cells exposed to various cell death inducing stimuli, but does not prevent cells from death, overview); Homo sapiens [Frydrych 2008]
- NEM; Homo sapiens [Mohr 1997]
- NO; Homo sapiens [Guo 2001]
- NO (NO supplied by exogenous NO donors serves in vivo as an antiapoptotic regulator of caspase activity via S-nitrosation of the Cys163 residue of caspase-3); Homo sapiens [Rössig 1999]
- peroxynitrite (0.01 mM, 50% inhibition); Homo sapiens [Mohr 1997]
- pralnacasan; Homo sapiens [Samiulla 2012]
- Rho-DEVD-AOMK; Homo sapiens [Vickers 2013]
- RU36384/VRT-18858; Homo sapiens [Samiulla 2012]
- S-nitrosoglutathione (0.1 mM, complete inhibition); Homo sapiens [Mohr 1997]
- sodium 4-methyl-1,3-dioxo-2-(1,3,5-trimethyl-1H-pyrazol-4-yl)-2,3-dihydro-1H-pyrrolo[3,4-c]quinoline-8-sulfonate (50% inhibition at 0.00014 mM); Homo sapiens [Kravchenko 2005]
- spermine-NO (1 mM, complete inhibition); Homo sapiens [Mohr 1997]
- survivin; Homo sapiens [Shin 2001]
- survivin (inhibits processing of procaspase-3 and specifically binds the active form of caspase-3 through a baculovirus inhibitor of apoptosis, IAP, repeat domain); Rattus norvegicus [Amantini 2008]
- taurocholate (at low concentrations of 0.00001-0.1 mM it increases caspase-3 activity, but at larger doses of 0.5-10 mM it reverses stimulation to inhibition. It inhibits the caspase-3 pathway and prevents ethanol-induced caspase-3 activation leading to inhibition of apoptosis, overview); Rattus norvegicus [Mustonen 2009]
- triptolide (a diterpenoid triepoxide derived from the herb Tripterygium wilfordii that is used as a natural medicine in China, activates caspase-3 4-119fold in KB cells, 4-70fold in SCC25 cells, and 7.5-90.5fold in OEC-M1 cells, all cancer cells, within 2 days, overview); Homo sapiens [Chen 2009b]
- Tyr-Val-Ala-Asp-chloromethylketone; Homo sapiens [Bae 2001]
- Val-Ala-Asp-fluoromethylketone; Rattus norvegicus [Gottlob 1998]
- Val-Glu-Ile-Asp-aldehyde (IC50 for membrane enzyme: 34 nM); Homo sapiens [Krebs 2000]
- VhhCasp31 (reduces the enzyme activity by 39% at 0.0047 mM and by 85.5% at 0.0145 mM, which is a concentration three times that of caspase 3, the VHH proteins, expresed in SHSY-5Y cells and isolated from heavy chain antibody variable domain, i.e. VHH phage display library, are specific to caspase 3 and antagonist and agonist of apoptosis, effects of transiently-expressed VhhCasp31 and VhhCasp32 intrabodies on oxidative-stress-induced apoptosis in SHSY-5Y cells, overview); Homo sapiens [McGonigal 2008]
- VX-765; Homo sapiens [Samiulla 2012]
- X inhibitor of apoptosis protein (recombinant, a member of the inhibitor of apoptosis protein family, inhibits caspase-3); Homo sapiens [Li 2008]
- XIAP (inhibitor of apoptosis); Homo sapiens [Deveraux 1998]
- XIAP inhibitors (peptide inhibitors); Cricetulus griseus [Dorai 2009]
- Z-Asp-2,6-dichlorobenzoyloxymethylketone (a caspase-3-specific inhibitor); Mus musculus [Katao 2014]
- Z-DEVD-fluoromethylketone (a caspase 3 specific inhibitor); Homo sapiens [Wu 2011]
- Z-IETD-fluoromethylketone (a caspase 8 specific inhibitor, delays the activation of caspase 3 and caspase 9 significantly); Homo sapiens [Wu 2011]
- Z-VAD-fluoromethylketone; Homo sapiens [Vickers 2013, Samiulla 2012]
- Z-VAD-fluoromethylketone (a pan-caspase inhibitor); Mus musculus [Katao 2014]
- ZINC13341044 (screening of caspase-3 inhibitors from natural molecule database using e-pharmacophore and docking studies); Homo sapiens [Eda 2019]
- ZINC13507846 (screening of caspase-3 inhibitors from natural molecule database using e-pharmacophore and docking studies); Homo sapiens [Eda 2019]
- Zn2+; Homo sapiens [Perry 1997]

Ki:
- Ki-value for enzyme from THP.1 cells with the inhibitor Ac-DEVD-aldehyde is below 1 nM; Homo sapiens [Schlegel 1996]
- inhibition kinetics, first-order inhibition kinetics and two-step irreversible inhibition mechanism; Homo sapiens [Wang 2010a]
- 0.00000023 mM for acetyl-DEVD-aldehyde (pH 7.5, 25°C); Homo sapiens [Garcia-Calvo 1998]
- 0.00000052 mM for acetyl-DEVD-aldehyde (pH 7.5); Homo sapiens [Margolin 1997]
- 0.0000012 mM for (S)-1-benzyl-5-[1-[2-(phenoxymethyl)pyrrolidinyl]sulfonyl]isatin (pH 7.5, 30°C); Homo sapiens [Lee 2000]
- 0.0000013 mM for Acetyl-Asp-Glu-Val-Asp-aldehyde (pH 7.5, 22°C); Homo sapiens [Fang 2006]
- 0.0000025 mM for 5-[[(2S)-2-(phenoxymethyl)pyrrolidin-1-yl]sulfonyl]-1-phenyl-1H-indole-2,3-dione (Ki-value is calculated from the initial rates); Homo sapiens [Aulabaugh 2007]
- 0.0000036 mM for N-benxylozycarbonyl-tLeu-Asp (pH 7.4, 25°C); Homo sapiens [Colantonio 2008]
- 0.0000065 mM for acetyl-Val-Asp-Val-Ala-Asp-aldehyde (pH 7.5, 22°C); Homo sapiens [Fang 2006]
- 0.000011 mM for 1-methyl-5-[[(2S)-2-(phenoxymethyl)pyrrolidin-1-yl]sulfonyl]-1H-indole-2,3-dione (Ki-value is calculated from the initial rates); Homo sapiens [Aulabaugh 2007]
- 0.0000124 mM for acetyl-Asp-Met-Gln-Asp-aldehyde (pH 7.5, 22°C); Homo sapiens [Fang 2006]
- 0.000015 mM for (S)-5-[1-[2-(phenoxymethyl)pyrrolidinyl]sulfonyl]isatin (pH 7.5, 30°C); Homo sapiens [Lee 2000]
- 0.0000161 mM for 5-([(2S)-2-[(pyridin-3-yloxy)methyl]pyrrolidin-1-yl]sulfonyl)-1H-indole-2,3-dione (Ki-value is calculated from the initial rates); Homo sapiens [Aulabaugh 2007]
- 0.0000182 mM for N-benxylozycarbonyl-tLeu-Val-Asp (pH 7.4, 25°C); Homo sapiens [Colantonio 2008]
- 0.000019 mM for (S)-1-[(tert-butyloxycarbonyl)methyl]-5-[1-[2-(phenoxymethyl)pyrrolidinyl]sulfonyl]isatin (pH 7.5, 30°C); Homo sapiens [Lee 2000]
- 0.00002 mM for (S)-5-[[5-(1-carboxymethyl-2-oxo-ethylcarbamoyl)pyrimidin-2-ylmethyl]sulfamoyl]-2-hydroxybenzoic acid (pH 7.4); Homo sapiens [Choong 2002]
- 0.00002 mM for (S)-5-[[5-[1-carboxymethyl-2-oxo-3-(pyridin-3-ylmethylsulfanyl)propylcarbamoyl]thiophen-2-ylmethyl]sulfamoyl]-2-hydroxy-benzoic acid (pH 7.4); Homo sapiens [Choong 2002]
- 0.00002 mM for (S)-5-[[5-[1-carboxymethyl-3-(2-chloro-benzylsulfanyl)-2-oxo-propylcarbamoyl]pyrimidin-2-ylmethyl]sulfamoyl]-2-hydroxy-benzoic acid (pH 7.4); Homo sapiens [Choong 2002]
- 0.00002 mM for (S)-5-[[5-[1-carboxymethyl-3-(2-chloro-benzylsulfanyl)-2-oxo-propylcarbamoyl]thiophen-2-ylmethyl]sulfamoyl]-2-hydroxy-benzoic acid (pH 7.4); Homo sapiens [Choong 2002]
- 0.00003 mM for (S)-5-[[5-[1-carboxymethyl-2-oxo-3-(pyridin-4-ylmethylsulfanyl)propylcarbamoyl]thiophen-2-ylmethyl]-sulfamoyl]-2-hydroxy-benzoic acid (pH 7.4); Homo sapiens [Choong 2002]
- 0.00003 mM for (S)-5-[[5-[1-carboxymethyl-3-(2-chloro-benzylsulfanyl)-2-oxo-propylcarbamoyl]pyridin-2-ylmethyl]sulfamoyl]-2-hydroxy-benzoic acid (pH 7.4); Homo sapiens [Choong 2002]
- 0.00003 mM for (S)-5-[[5-[1-carboxymethyl-3-(2-chloro-benzylsulfanyl)-2-oxo-propylcarbamoyl]thiazol-2-ylmethyl]sulfamoyl]-2-hydroxy-benzoic acid (pH 7.4); Homo sapiens [Choong 2002]
- 0.000035 mM for c-IAP-2 (37°C); Homo sapiens [Roy 1997]
- 0.000036 mM for survivin (pH 7.5, 37°C); Homo sapiens [Shin 2001]
- 0.00004 mM for (S)-5-[[5-[1-carboxymethyl-3(2-chloro-benzylsulfanyl)-2-oxo-propylcarbamoyl]-4-methyl-thiophen-2-ylmethyl]-sulfamoyl]-2-hydroxy-benzoic acid (pH 7.4); Homo sapiens [Choong 2002]
- 0.000042 mM for acetyl-AEVD-aldehyde (pH 7.5, 25°C); Homo sapiens [Garcia-Calvo 1998]
- 0.00005 mM for (S)-5-[[5-(1-carboxymethyl-2-oxo-ethylcarbamoyl)pyridin-2-ylmethyl]sulfamoyl]-2-hydroxy-benzoic acid (pH 7.4); Homo sapiens [Choong 2002]
- 0.00006 mM for (S)-5-[1-(2-methoxymethyl)pyrrolidinylsulfonyl]isatin (pH 7.5, 30°C); Homo sapiens [Lee 2000]
- 0.00006 mM for (S)-5-[[3-[1-carboxymethyl-3-(2-chloro-benzylsulfanyl)-2-oxo-propylcarbamoyl]isoxazol-5-ylmethyl]sulfamoyl]-2-hydroxy-benzoic acid (pH 7.4); Homo sapiens [Choong 2002]
- 0.00007 mM for (S)-5-[[5-(1-carboxymethyl-2-oxo-ethylcarbamoyl)-thiazol-2-ylmethyl]sulfamoyl]-2-hydroxy-benzoic acid (pH 7.4); Homo sapiens [Choong 2002]
- 0.000077 mM for 3,3-dimethyl-8-[[(2S)-2-(phenoxymethyl)pyrrolidin-1-yl]sulfonyl]-3,4-dihydropyrimido[1,2-a]indol-10(2H)-one (Ki-value is calculated from the initial rates); Homo sapiens [Aulabaugh 2007]
- 0.00009 mM for (S)-5-[[5-[1-carboxymethyl-3-(2-chloro-benzylsulfanyl)-2-oxo-propylcarbamoyl]pyrazin-2-ylmethyl]sulfamoyl]-2-hydroxy-benzoic acid (pH 7.4); Homo sapiens [Choong 2002]
- 0.000108 mM for c-IAP-1 (37°C); Homo sapiens [Roy 1997]
- 0.000109 mM for N-benxylozycarbonyl-Val-tLeu-Asp (pH 7.4, 25°C); Homo sapiens [Colantonio 2008]
- 0.00012 mM for (S)-5-[[5-(1-carboxymethyl-2-oxo-ethylcarbamoyl)-thiophen-2-ylmethyl]sulfamoyl]-2-hydroxy-benzoic acid (pH 7.4); Homo sapiens [Choong 2002]
- 0.00016 mM for (S)-3-[[5-(1-carboxymethyl-2-oxo-ethylcarbamoyl)-pyridin-2-ylmethyl]sulfamoyl]benzoic acid (pH 7.4); Homo sapiens [Choong 2002]
- 0.00016 mM for (S)-5-[[3-(1-carboxymethyl-2-oxo-ethylcarbamoyl)isooxazol-5-ylmethyl]sulfamoyl]-2-hydroxy-benzoic acid (pH 7.4); Homo sapiens [Choong 2002]
- 0.000165 mM for (3S)-3-[[(2R)-2-[3-[(naphthalen-2-ylcarbonyl)amino]-2-oxopyridin-1(2H)-yl]-2-phenylacetyl]amino]-4-oxo-5-phenoxypentanoic acid (Ki-value is calculated from the initial rates); Homo sapiens [Aulabaugh 2007]
- 0.00019 mM for (S)-5-[[5-(1-carboxymethyl-3-methylsulfanyl-2-oxo-propylcarbamoyl)pyridin-2-ylmethyl]sulfamoyl]-2-hydroxy-benzoic acid (pH 7.4); Homo sapiens [Choong 2002]
- 0.000195 mM for acetyl-IETD-aldehyde (pH 7.5, 25°C); Homo sapiens [Garcia-Calvo 1998]
- 0.0002 mM for N-acetyl-L-alpha-aspartyl-L-alpha-glutamyl-N-[(1S)-1-(carboxymethyl)-4-(2,5-dimethylphenyl)-2-oxobutyl]-L-valinamide; Homo sapiens [Goode 2005]
- 0.00021 mM for (S)-4-[[4-(hydroxy-3-methyl-benzenesulfonylamino)methyl]thiophene]-2-carboxylic acid [3-(2-chloro-benzylsulfanyl)-1-ethyl-2-oxo-propyl]amide (pH 7.4); Homo sapiens [Choong 2002]
- 0.00024 mM for (S)-5-[[5-[1-carboxymethyl-5-(2-chloro-phenyl)-2-oxopentylcarbamoyl]thiophen-2-ylmethyl]sulfamoyl]-2-hydroxy-benzoic acid (pH 7.4); Homo sapiens [Choong 2002]
- 0.00027 mM for (S)-5-[[5-[1-carboxymethyl-3-(2-chloro-benzylsulfanyl)-2-oxo-propylcarbamoyl]thiophen-3-ylmethyl]sulfamoyl]-2-hydroxy-benzoic acid (pH 7.4); Homo sapiens [Choong 2002]
- 0.00029 mM for (S)-5-[[5-(1-carboxymethyl-2-oxo-ethylcarbamoyl)-4-methyl-thiophen-2-ylmethyl]sulfamoyl]-2-hydroxy-benzoic acid (pH 7.4); Homo sapiens [Choong 2002]
- 0.00029 mM for 5-[[5-[1-carboxymethyl-2-(7-methyl-benzoxazol-2-yl)-2-oxo-ethylcarbamoyl]thiophen-2-ylmethyl]sulfamoyl]-2-hydroxy-benzoic acid (pH 7.4); Homo sapiens [Choong 2002]
- 0.00038 mM for 5-[[5-[1-carboxymethyl-2-[5-(2,6-dichloro-phenyl)-oxazol-2-yl]-2-oxo-ethylcarbamoyl]thiophen-2-ylmethyl]sulfamoyl]-2-hydroxy-benzoic acid (pH 7.4); Homo sapiens [Choong 2002]
- 0.0004 mM for (S)-4-oxo-3-[[6-[[3-(5-oxo-4,5-dihydro[1,2,4]oxadiazol-3-yl)benzenesulfonylamino]methyl]pyridien-3-carbonyl]amino]butyric acid (pH 7.4); Homo sapiens [Choong 2002]
- 0.00044 mM for (S)-4-oxo-3-[[6-[[3-(1H-tetrazol-5-yl)benzenesulfonylamino]methyl]pyridine-3-carbonyl]amino]butyric acid (pH 7.4); Homo sapiens [Choong 2002]
- 0.00047 mM for (S)-3-[[6-[(3-acetylsulfamoyl-benzenesulfonylamino)-methyl]pyridine-3-carbonyl]amino]-4-oxo-butyric acid (pH 7.4); Homo sapiens [Choong 2002]
- 0.000478 mM for 8-[[(2S)-2-(methoxymethyl)pyrrolidin-1-yl]sulfonyl]-3,3-dimethyl-3,4-dihydropyrimido[1,2-a]indol-10(2H)-one (Ki-value is calculated from the initial rates); Homo sapiens [Aulabaugh 2007]
- 0.00048 mM for (S)-5-[[5-(1-carboxymethyl-2-oxo-ethylcarbamoyl)-pyrazin-2-ylmethyl]sulfamoyl]-2-hydroxy-benzoic acid (pH 7.4); Homo sapiens [Choong 2002]
- 0.0007 mM for N-acetyl-L-alpha-aspartyl-L-alpha-glutamyl-N-[(1S)-1-(carboxymethyl)-4-(3-methylphenyl)-2-oxobutyl]-L-valinamide; Homo sapiens [Goode 2005]
- 0.0008 mM for acetyl-DEVD-aldehyde (pH 7.5); Homo sapiens [Mittl 1997]
- 0.0011 mM for N-acetyl-L-alpha-aspartyl-L-alpha-glutamyl-N-[(1S)-1-(carboxymethyl)-2-oxoheptyl]-L-valinamide; Homo sapiens [Goode 2005]
- 0.0013 mM for (S)-3-[[6-[(3-methanesulfonylamino-benzenesulfonylamino)methyl]pyridine-3-carbonyl]amino]-4-oxo-butyric acid (pH 7.4); Homo sapiens [Choong 2002]
- 0.0013 mM for N-acetyl-L-alpha-aspartyl-L-alpha-glutamyl-N-[(1S)-1-(carboxymethyl)-2-oxooctyl]-L-valinamide; Homo sapiens [Goode 2005]
- 0.0014 mM for (S)-3-[[6-[(3-methanesulfonylaminocarbonyl-benzenesulfonylamino)methyl]-pyridine-3-carbonyl]amino]-4-oxobutyric acid (pH 7.4); Homo sapiens [Choong 2002]
- 0.0014 mM for 5-[1-(pyrrolidinyl)sulfonyl]isatin (pH 7.5, 30°C); Homo sapiens [Lee 2000]
- 0.0015 mM for N-acetyl-L-alpha-aspartyl-L-alpha-glutamyl-N-[(1S)-1-(carboxymethyl)-2-oxo-3-phenylpropyl]-L-valinamide; Homo sapiens [Goode 2005]
- 0.0016 mM for cowpox serpin CrmA (pH 7.5, 25°C); Homo sapiens [Garcia-Calvo 1998]
- 0.0017 mM for (S)-3-[[6-(benzenesulfonylamino-methyl)pyridine-3-carbonyl]amino]-4-oxo-butyric acid (pH 7.4); Homo sapiens [Choong 2002]
- 0.0017 mM for (S)-3-[[6-[(3-methanesulfonyl-benzenesulfonylamino)-methyl]pyridine-3-carbonyl]amino]-4-oxo-butyric acid (pH 7.4); Homo sapiens [Choong 2002]
- 0.0019 mM for (S)-3-[[6-[(4-methanesulfonylamino-benzenesulfonylamino)methyl]pyridien-3-carbonyl]amino]-4-oxo-butyric acid (pH 7.4); Homo sapiens [Choong 2002]
- 0.00196 mM for acetyl-WEHD-aldehyde (pH 7.5, 25°C); Homo sapiens [Garcia-Calvo 1998]
- 0.002 mM for N-acetyl-L-alpha-aspartyl-L-valyl-N-[(1S)-2-carboxy-1-[[(4-methylphenyl)(nitroso)amino]methyl]ethyl]-L-alaninamide (pH 7.5, 30°C); Homo sapiens [Guo 2001]
- 0.0021 mM for (4S,7S,10S,13S)-7-(2-carboxyethyl)-4-(carboxymethyl)-13-(cyclobutylcarbonyl)-10-(1-methylethyl)-2,5,8,11-tetraoxo-3,6,9,12-tetraazapentadecan-15-oic acid; Homo sapiens [Goode 2005]
- 0.0023 mM for (S)-3-[[6-[(4-hydroxy-benzenesulfonylamino)methyl]-pyridine-3-carbonyl]amino]-4-oxo-butyric acid (pH 7.4); Homo sapiens [Choong 2002]
- 0.0025 mM for (S)-5-[[4-(1-carboxymethyl-2-oxo-ethylcarbamoyl)-thiophen-2-ylmethyl]sulfamoyl]-2-hydroxy-benzoic acid (pH 7.4); Homo sapiens [Choong 2002]
- 0.0035 mM for N-acetyl-L-alpha-aspartyl-L-alpha-glutamyl-N-[(1S)-1-(carboxymethyl)-2-oxo-4-phenylbutyl]-L-valinamide; Homo sapiens [Goode 2005]
- 0.004 mM for (S)-5-[[5-(1-carboxymethyl-2-oxo-ethylcarbamoyl)-thiophen-3-ylmethyl]sulfamoyl]-2-hydroxy-benzoic acid (pH 7.4); Homo sapiens [Choong 2002]
- 0.004 mM for (S)-5-[[5-[1-carboxymethyl-3-(2-chloro-benzylsulfanyl)-2-oxo-propylcarbamoyl]furan-2-ylmethyl]sulfamoyl]-2-hydroxy-benzoic acid (pH 7.4); Homo sapiens [Choong 2002]
- 0.0058 mM for Acetyl-Asp-Glu-Val-Asp-aldehyde; Homo sapiens [Goode 2005]
- 0.012 mM for (R)-5-[1-[2-(anilinomethyl)pyrrolidinyl]sulfonyl]isatin (pH 7.5, 30°C); Homo sapiens [Lee 2000]
- 0.012 mM for acetyl-YVAD-aldehyde (pH 7.5); Homo sapiens [Mittl 1997]
- 0.0125 mM for (S)-5-[[5-(1-carboxymethyl-2-oxo-ethylcarbamoyl)-furan-2-ylmethyl]sulfamoyl]-2-hydroxy-benzoic acid (pH 7.4); Homo sapiens [Choong 2002]
- 0.022 mM for benzyloxycarbonyl-Pro-Nle-Asp-aldehyde (pH 7.5); Homo sapiens [Kisselev 2003]
- 0.022 mM for m-(Ac-L-Asp-L-Val-NH)-N-nitroso-N-phenylglycine (pH 7.5, 37°C); Homo sapiens [Guo 2001]
- 0.045 mM for acetyl-Ala-Pro-Nle-Asp-aldehyde (pH 7.5); Homo sapiens [Kisselev 2003]

IC50:
- 0.000000008 mM for [4-methyl-8-[(2-nitropyrrolidin-1-yl)sulfonyl]-1,3-dioxo-2,3-dihydro-1H-cyclopenta[c]quinolin-2-yl](oxo)acetyl chloride; Homo sapiens [Sharma 2008]
- 0.00000008 mM for 2-(chloroacetyl)-4-methyl-8-[(2-nitropyrrolidin-1-yl)sulfonyl]-1H-cyclopenta[c]quinoline-1,3(2H)-dione; Homo sapiens [Sharma 2008]
- 0.000000124 mM for 4-methyl-8-[(2-nitropyrrolidin-1-yl)sulfonyl]-2-(phenylamino)-1H-cyclopenta[c]quinoline-1,3(2H)-dione; Homo sapiens [Sharma 2008]
- 0.00000019 mM for 2-[(2,6-dihydroxyphenyl)amino]-4-methyl-8-[(2-nitropyrrolidin-1-yl)sulfonyl]-1H-cyclopenta[c]quinoline-1,3(2H)-dione; Homo sapiens [Sharma 2008]
- 0.0000002 mM for N-acetyl-DEVD-CHO (at pH 7.5 and 22°C); Homo sapiens [Liu 2013]
- 0.000000203 mM for 2-(2,6-dihydroxyphenyl)-4-methyl-8-[(2-nitropyrrolidin-1-yl)sulfonyl]-1H-cyclopenta[c]quinoline-1,3(2H)-dione; Homo sapiens [Sharma 2008]
- 0.000000228 mM for 4-methyl-2-(1-methylethyl)-8-[(2-nitropyrrolidin-1-yl)sulfonyl]-1H-cyclopenta[c]quinoline-1,3(2H)-dione; Homo sapiens [Sharma 2008]
- 0.000000243 mM for 4-methyl-8-[(2-nitropyrrolidin-1-yl)sulfonyl]-2-[(2,4,6-trihydroxyphenyl)amino]-1H-cyclopenta[c]quinoline-1,3(2H)-dione; Homo sapiens [Sharma 2008]
- 0.000000324 mM for 4-methyl-8-[(2-nitropyrrolidin-1-yl)sulfonyl]-2-(1,3-thiazol-2-yl)-1H-cyclopenta[c]quinoline-1,3(2H)-dione; Homo sapiens [Sharma 2008]
- 0.00000033 mM for 2-[(4-hydroxyphenyl)amino]-4-methyl-8-[(2-nitropyrrolidin-1-yl)sulfonyl]-1H-cyclopenta[c]quinoline-1,3(2H)-dione; Homo sapiens [Sharma 2008]
- 0.000000425 mM for 2-[(2-hydroxyphenyl)amino]-4-methyl-8-[(2-nitropyrrolidin-1-yl)sulfonyl]-1H-cyclopenta[c]quinoline-1,3(2H)-dione; Homo sapiens [Sharma 2008]
- 0.000000446 mM for 4-methyl-8-[(2-nitropyrrolidin-1-yl)sulfonyl]-2-(2,4,6-trihydroxyphenyl)-1H-cyclopenta[c]quinoline-1,3(2H)-dione; Homo sapiens [Sharma 2008]
- 0.0000005 mM for 5-([(2R)-2-[(2,4-difluorophenoxy)methyl]pyrrolidin-1-yl]sulfonyl)-1-[[1-(2-fluoroethyl)-1H-1,2,3-triazol-4-yl]methyl]-1H-indole-2,3-dione (pH and temperature not specified in the publication); Homo sapiens [Jiang 2011]
- 0.000000622 mM for 2-amino-4-methyl-8-[(2-nitropyrrolidin-1-yl)sulfonyl]-1H-cyclopenta[c]quinoline-1,3(2H)-dione; Homo sapiens [Sharma 2008]
- 0.000001 mM for Asp-Glu-Val-Asp-aldehyde (IC50 for membrane enzyme: 1 nM); Homo sapiens [Krebs 2000]
- 0.00000115 mM for N-[4-(morpholin-4-yl)phenyl]-3-oxo-1,2-benzothiazole-2(3H)-carboxamide (at pH 7.5, temperature not specified in the publication); Homo sapiens [Wu 2014]
- 0.0000012 mM for Ac-DEVD-CHO; Homo sapiens [Fang 2009]
- 0.00000161 mM for 4-[4-methyl-8-[(2-nitropyrrolidin-1-yl)sulfonyl]-1,3-dioxo-2,3-dihydro-1H-cyclopenta[c]quinolin-2-yl]benzoic acid; Homo sapiens [Sharma 2008]
- 0.0000024 mM for (S)-1-methyl-5-[1-(2-methoxymethylpyrrolidinyl)sulfonyl]isatin (37°C); Homo sapiens [Podichetty 2009]
- 0.0000025 mM for (S)-1-benzyl-5-[1-[2-(phenoxymethyl)pyrrolidinyl]sulfonyl]isatin (IC50: 2.5 nM); Homo sapiens [Lee 2000]
- 0.00000263 mM for 2-[(3,5-diamino-4-hydroxyphenyl)amino]-4-methyl-8-[(2-nitropyrrolidin-1-yl)sulfonyl]-1H-cyclopenta[c]quinoline-1,3(2H)-dione; Homo sapiens [Sharma 2008]
- 0.0000031 mM for (S)-1-[(tert-butyloxycarbonyl)methyl]-5-[1-[2-(phenoxymethyl)pyrrolidinyl]sulfonyl]isatin (IC50: 3.1 nM); Homo sapiens [Lee 2000]
- 0.0000042 mM for (S)-1-(4-pyridinylmethyl)-5-[1-[2-(phenoxymethyl)pyrrolidinyl]sulfonal]isatin (IC50: 4.2 nM); Homo sapiens [Lee 2000]
- 0.0000046 mM for (S)-1-allyl-5-[1-[2-(phenoxymethyl)pyrrolidinyl]sulfonyl]isatin (IC50: 4.6 nM); Homo sapiens [Lee 2000]
- 0.0000047 mM for Asp-Phe-Leu-Asp-aldehyde (IC50 for membrane enzyme: 4.7 nM); Homo sapiens [Krebs 2000]
- 0.0000052 mM for (S)-1-(cyclohexylmethyl)-5-[1-[2-(phenoxymethyl)pyrrolidinyl]sulfonal]isatin (IC50: 5.2 nM); Homo sapiens [Lee 2000]
- 0.0000053 mM for (S)-1-propyl-5-[1-(2-methoxymethylpyrrolidinyl)sulfonyl]-isatin (37°C); Homo sapiens [Podichetty 2009]
- 0.0000068 mM for Ac-CV3-KE (at pH 7.4 and 22°C); Homo sapiens [Vickers 2013]
- 0.000009 mM for 5-[[(2R)-2-(methoxymethyl)pyrrolidin-1-yl]sulfonyl]-1-[(1-phenoxy-1H-1,2,3-triazol-5-yl)methyl]-1H-indole-2,3-dione (pH and temperature not specified in the publication); Homo sapiens [Jiang 2011]
- 0.00001 mM for Rho-DEVD-AOMK (at pH 7.4 and 22°C); Homo sapiens [Vickers 2013]
- 0.000012 mM for Ac-DMQD-CHO; Homo sapiens [Fang 2009]
- 0.000012 mM for Ac-F-D-beta-hLeu-hLeu-D-KE (at pH 7.4 and 22°C); Homo sapiens [Vickers 2013]
- 0.000012 mM for carbobenzyloxy-DEVD-fluoromethyl ketone; Homo sapiens [Arisan 2009]
- 0.0000133 mM for (S)-1-(3-chloro-2-hydroxypropyl)-5-[1-(2-methoxymethylpyrrolidinyl)sulfonyl]isatin (37°C); Homo sapiens [Podichetty 2009]
- 0.0000167 mM for 1-[[1-(2-fluoroethyl)-1H-1,2,3-triazol-4-yl]methyl]-5-[[(2S)-2-(phenoxymethyl)pyrrolidin-1-yl]sulfonyl]-1H-indole-2,3-dione (pH and temperature not specified in the publication); Homo sapiens [Jiang 2011]
- 0.000017 mM for (S)-1-((1-(2,3-dihydrobenzo[b][1,4]dioxin-6-yl)-1H-1,2,3-triazol-4-yl)methyl)-5-((2-(methoxymethyl)pyrrolidin-1-yl)sulfonyl)indoline-2,3-dione (pH and temperature not specified in the publication); Homo sapiens [Jiang 2011]
- 0.000018 mM for 5-[[(2R)-2-(methoxymethyl)pyrrolidin-1-yl]sulfonyl]-1-([1-[4-(trifluoromethyl)phenyl]-1H-1,2,3-triazol-4-yl]methyl)-1H-indole-2,3-dione (pH and temperature not specified in the publication); Homo sapiens [Jiang 2011]
- 0.000018 mM for FAM-DEVD-AOMK (at pH 7.4 and 22°C); Homo sapiens [Vickers 2013]
- 0.000021 mM for 5-[[(2R)-2-(methoxymethyl)pyrrolidin-1-yl]sulfonyl]-1-[(1-phenyl-1H-1,2,3-triazol-4-yl)methyl]-1H-indole-2,3-dione (pH and temperature not specified in the publication); Homo sapiens [Jiang 2011]
- 0.000021 mM for 5-[[(2R)-2-(methoxymethyl)pyrrolidin-1-yl]sulfonyl]-1-[[1-(4-nitrophenyl)-1H-1,2,3-triazol-4-yl]methyl]-1H-indole-2,3-dione (pH and temperature not specified in the publication); Homo sapiens [Jiang 2011]
- 0.0000221 mM for 3-oxo-N-[4-(pyridin-2-yl)phenyl]-1,2-benzothiazole-2(3H)-carboxamide (at pH 7.5, temperature not specified in the publication); Homo sapiens [Wu 2014]
- 0.000023 mM for 1-[[1-(biphenyl-4-yl)-1H-1,2,3-triazol-4-yl]methyl]-5-[[(2R)-2-(methoxymethyl)pyrrolidin-1-yl]sulfonyl]-1H-indole-2,3-dione (pH and temperature not specified in the publication); Homo sapiens [Jiang 2011]
- 0.000023 mM for N-acetyl-3-(pyridin-3-yl)-L-alanyl-N-[(3S)-1-[[(2S)-1-([(2S)-1-carboxy-4-[(2,6-dimethylbenzoyl)oxy]-3-oxobutan-2-yl]amino)-5-methyl-1-oxohexan-2-yl]amino]-5-methyl-1-oxohexan-3-yl]-L-alpha-asparagine (at pH 7.4 and 22°C); Homo sapiens [Vickers 2013]
- 0.000025 mM for (S)-1-(3-fluorobutyl)-5-[1-(2-methoxymethylpyrrolidinyl)sulfonyl]isatin (37°C); Homo sapiens [Podichetty 2009]
- 0.000027 mM for FAM-Ahx2-CV3-AOMK (at pH 7.4 and 22°C); Homo sapiens [Vickers 2013]
- 0.000029 mM for (S)-1-butyl-5-[1-(2-methoxymethylpyrrolidinyl)sulfonyl]isatin (37°C); Homo sapiens [Podichetty 2009]
- 0.00003 mM for (S)-1-(4-hydroxybutyl)-5-[1-(2-methoxymethylpyrrolidinyl)sulfonyl]isatin (37°C); Homo sapiens [Podichetty 2009]
- 0.00003 mM for (S)-1-methyl-5-[1-[2-(phenoxymethyl)pyrrolidinyl]sulfonyl]isatin (IC50: 30 nM); Homo sapiens [Lee 2000]
- 0.00003 mM for 5-[[(2R)-2-(methoxymethyl)pyrrolidin-1-yl]sulfonyl]-1-[(1-phenoxy-1H-1,2,3-triazol-4-yl)methyl]-1H-indole-2,3-dione (pH and temperature not specified in the publication); Homo sapiens [Jiang 2011]
- 0.00003 mM for M826 (IC50: 0.00003 mM); Homo sapiens [Han 2002]
- 0.000031 mM for (S)-5-[1-[2-(anilinomethyl)pyrrolidinyl]sulfonyl]isatin (IC50: 31 nM); Homo sapiens [Lee 2000]
- 0.000031 mM for 3-oxo-N-(2-phenylethyl)-1,2-benzothiazole-2(3H)-carboxamide (at pH 7.5 and 22°C); Homo sapiens [Liu 2013]
- 0.000031 mM for 3-oxo-N-(2-phenylethyl)-1,2-benzothiazole-2(3H)-carboxamide (at pH 7.5, temperature not specified in the publication); Homo sapiens [Wu 2014]
- 0.00003105 mM for 3-oxo-N-[2-(thiophen-2-yl)ethyl]-1,2-benzothiazole-2(3H)-carboxamide (at pH 7.5, temperature not specified in the publication); Homo sapiens [Wu 2014]
- 0.000034 mM for Val-Glu-Ile-Asp-aldehyde (IC50 for membrane enzyme: 34 nM); Homo sapiens [Krebs 2000]
- 0.0000349 mM for 2-[3-(3-methoxyphenyl)propanoyl]-1,2-benzothiazol-3(2H)-one (at pH 7.5, temperature not specified in the publication); Homo sapiens [Li 2014]
- 0.000035 mM for IDN6556 (at pH 7.4 and 30°C); Homo sapiens [Samiulla 2012]
- 0.00004 mM for N-(4-methoxybenzyl)-3-oxo-1,2-benzothiazole-2(3H)-carboxamide (at pH 7.5 and 22°C); Homo sapiens [Liu 2013]
- 0.000041 mM for (S)-1-(4-fluorobutyl)-5-[1-(2-methoxymethylpyrrolidinyl)sulfonyl]isatin (37°C); Homo sapiens [Podichetty 2009]
- 0.00004153 mM for N-benzyl-3-oxo-1,2-benzothiazole-2(3H)-carboxamide (at pH 7.5, temperature not specified in the publication); Homo sapiens [Wu 2014]
- 0.000043 mM for (S)-3,5-bis-trifluoromethylbenzyl-5-[1-(2-methoxymethylpyrrolidinyl)sulfonyl]isatin (37°C); Homo sapiens [Podichetty 2009]
- 0.000044 mM for (S)-(+)-5-[1-[2-(thiophenoxymethyl)pyrrolidinyl]sulfonyl]isatin (IC50: 44 nM); Homo sapiens [Lee 2000]
- 0.000044 mM for (S)-5-[1-[2-(phenoxymethyl)pyrrolidinyl]sulfonyl]isatin (IC50: 44 nM); Homo sapiens [Lee 2000]
- 0.000044 mM for 5-[[(2R)-2-(methoxymethyl)pyrrolidin-1-yl]sulfonyl]-1-[[1-(4-methoxyphenyl)-1H-1,2,3-triazol-4-yl]methyl]-1H-indole-2,3-dione (pH and temperature not specified in the publication); Homo sapiens [Jiang 2011]
- 0.000044 mM for 5-[[(2S)-2-(phenoxymethyl)pyrrolidin-1-yl]sulfonyl]-1H-indole-2,3-dione (pH and temperature not specified in the publication); Homo sapiens [Jiang 2011]
- 0.0000473 mM for 2-[3-(2-chlorophenyl)propanoyl]-1,2-benzothiazol-3(2H)-one (at pH 7.5, temperature not specified in the publication); Homo sapiens [Li 2014]

References:
[Garcia-Calvo 1998] Garcia-Calvo, M.; Peterson, E.P.; Leiting, B.; Ruel, R.; Nicholson, D.W.; Thornberry, N.A. Inhibition of human caspases by peptide-based and macromolecular inhibitors (1998), J. Biol. Chem., 273, 32608-32613.
[Lee 2000] Lee, D.; Long, S.A.; Adams, J.L.; Chan, G.; et al. Potent and selective nonpeptide inhibitors of caspases 3 and 7 inhibit apoptosis and maintain cell functionality (2000), J. Biol. Chem., 275, 16007-16014.
[Mohr 1997] Mohr, S.; Zech, B.; Lapetina, E.G.; Brune, B. Inhibition of caspase-3 by S-nitrosation and oxidation caused by nitric oxide (1997), Biochem. Biophys. Res. Commun., 238, 387-391.
[Guo 2001] Guo, Z.; Xian, M.; Zhang, W.; McGill, A.; Wang, P.G. N-nitrosoanilines: a new class of caspase-3 inhibitors (2001), Bioorg. Med. Chem., 9, 99-106.
[Gottlob 1998] Gottlob, K.; Fulco, M.; Levrero, M.; Graessmann, A. The hepatitis B virus HBx protein inhibits caspase 3 activity (1998), J. Biol. Chem., 273, 33347-33353.
[Han 2002] Han, B.H.; Xu, D.; Choi, J.; Han, Y.; Xanthoudakis, S.; Roy, S.; Tam, J.; Vaillancourt, J.; Colucci, J.; Siman, R.; Giroux, A.; Robertson, G.S.; Zamboni, R.; Nicholson, D.W.; Holtzman, D.M. Selective, reversible caspase-3 inhibitor is neuroprotective and reveals distinct pathways of cell death after neonatal hypoxic-ischemic brain injury (2002), J. Biol. Chem., 277, 30128-30136.
[Krebs 2000] Krebs, J.F.; Srinivasan, A.; Wong, A.M.; Tomaselli, K.J.; Fritz, L.C.; Wu, J.C. Heavy membrane-associated caspase 3: identification, isolation, and characterization (2000), Biochemistry, 39, 16056-16063.
[Rössig 1999] Rössig, L.; Fichtlscherer, B.; Breitschopf, K.; Haendeler, J.; Zeiher, A.M.; Mulsch, A.; Dimmeler, S. Nitric oxide inhibits caspase-3 by S-nitrosation in vivo (1999), J. Biol. Chem., 274, 6823-6826.
[Schlegel 1996] Schlegel, J.; Peters, I.; Orrenius, S.; Miller, D.K.; Thornberry, N.A.; Yamin, T.T.; Nicholson, D.W. CPP32/apopain is a key interleukin 1beta converting enzyme-like protease involved in Fas-mediated apoptosis (1996), J. Biol. Chem., 271, 1841-1844.
[Roy 1997] Roy, N.; Deveraux, Q.L.; Takahashi, R.; Salvesen, G.S.; Reed, J.C. The c-IAP-1 and c-IAP-2 proteins are direct inhibitors of specific caspases (1997), EMBO J., 16, 6914-6925.
[Shin 2001] Shin, S.; Sung, B.J.; Cho, Y.S.; Kim, H.J.; Ha, N.C.; Hwang, J.I.; Chung, C.W.; Jung, Y.K.; Oh, B.H. An anti-apoptotic protein human survivin is a direct inhibitor of caspase-3 and -7 (2001), Biochemistry, 40, 1117-1123.
[Choong 2002] Choong, I.C.; Lew, W.; Lee, D.; Pham, P.; Burdett, M.T.; Lam, J.W.; Wiesmann, C.; Luong, T.N.; Fahr, B.; DeLano, W.L.; McDowell, R.S.; Allen, D.A.; Erlanson, D.A.; Gordon, E.M.; O'Brien, T. Identification of potent and selective small-molecule inhibitors of caspase-3 through the use of extended tethering and structure-based drug design (2002), J. Med. Chem., 45, 5005-5022.
[Perry 1997] Perry, D.K.; Smyth, M.J.; Stennicke, H.R.; Salvesen, G.S.; Duriez, P.; Poirier, G.G.; Hannun, Y.A. Zinc is a potent inhibitor of the apoptotic protease, caspase-3. A novel target for zinc in the inhibition of apoptosis (1997), J. Biol. Chem., 272, 18530-18533.
[Deveraux 1998] Deveraux, Q.L.; Roy, N.; Stennicke, H.R.; Van Arsdale, T.; Zhou, Q.; Srinivasula, S.M.; Alnemri, E.S.; Salvesen, G.S.; Reed, J.C. IAPs block apoptotic events induced by caspase-8 and cytochrome c by direct inhibition of distinct caspases (1998), EMBO J., 17, 2215-2223.
[Mittl 1997] Mittl, P.R.E.; di Marco, S.; Krebs, J.F.; et al. Structure of recombinant human CPP32 in complex with the tetrapeptide acetyl-Asp-Val-Ala-Asp fluoromethyl ketone (1997), J. Biol. Chem., 272, 6539-6547.
[Margolin 1997] Margolin, N.; Raybuck, S.A.; Wilson, K.P.; Chen, W.; Fox, T.; Gu, Y.; Livingston, D.J. Substrate and inhibitor specificity of interleukin-1beta-converting enzyme and related caspases (1997), J. Biol. Chem., 272, 7223-7228.
[Bae 2001] Bae, S.S.; Choi, J.H.; Oh, Y.S.; Perry, D.K.; Ryu, S.H.; Suh, P.G. Proteolytic cleavage of epidermal growth factor receptor by caspases (2001), FEBS Lett., 491, 16-20.
[Kisselev 2003] Kisselev, A.F.; Garcia-Calvo, M.; Overkleeft, H.S.; Peterson, E.; Pennington, M.W.; Ploegh, H.L.; Thornberry, N.A.; Goldberg, A.L. the caspase-like sites of proteasomes, their substrate specificity, new inhibitors and substrates, and allosteric interactions with the trypsin-like sites (2003), J. Biol. Chem., 278, 35869-35877.
[Kravchenko 2005] Kravchenko, D.V.; Kysil, V.M.; Tkachenko, S.E.; Maliarchouk, S.; Okun, I.M.; Ivachtchenko, A.V. Pyrrolo[3,4-c]quinoline-1,3-diones as potent caspase-3 inhibitors. Synthesis and SAR of 2-substituted 4-methyl-8-(morpholine-4-sulfonyl)-pyrrolo[3,4-c]quinoline-1,3-diones (2005), Eur. J. Med. Chem., 40, 1377-1383.
[Chen 2006] Chen, Y.H.; Zhang, Y.H.; Zhang, H.J.; Liu, D.Z.; Gu, M.; Li, J.Y.; Wu, F.; Zhu, X.Z.; Li, J.; Nan, F.J. Design, synthesis, and biological evaluation of isoquinoline-1,3,4-trione derivatives as potent caspase-3 inhibitors (2006), J. Med. Chem., 49, 1613-1623.
[Fang 2006] Fang, B.; Boross, P.I.; Tozser, J.; Weber, I.T. Structural and kinetic analysis of caspase-3 reveals role for S5 binding site in substrate recognition (2006), J. Mol. Biol., 360, 654-666.
[Goode 2005] Goode, D.R.; Sharma, A.K.; Hergenrother, P.J. Using peptidic inhibitors to systematically probe the S1 site of caspase-3 and caspase-7 (2005), Org. Lett., 7, 3529-3532.
[Aulabaugh 2007] Aulabaugh, A.; Kapoor, B.; Huang, X.; Dollings, P.; Hum, W.T.; Banker, A.; Wood, A.; Ellestad, G. Biochemical and biophysical characterization of inhibitor binding to caspase-3 reveals induced asymmetry (2007), Biochemistry, 46, 9462-9471.
[Fang 2009] Fang, B.; Fu, G.; Agniswamy, J.; Harrison, R.W.; Weber, I.T. Caspase-3 binds diverse P4 residues in peptides as revealed by crystallography and structural modeling (2009), Apoptosis, 14, 741-752.
[McGonigal 2008] McGonigal, K.; Tanha, J.; Palazov, E.; Li, S.; Gueorguieva-Owens, D.; Pandey, S. Isolation and functional characterization of single domain antibody modulators of caspase-3 and apoptosis (2008), Appl. Biochem. Biotechnol., 157, 226-236.
[Colantonio 2008] Colantonio, P.; Leboffe, L.; Bolli, A.; Marino, M.; Ascenzi, P.; Luisi, G. Human caspase-3 inhibition by Z-tLeu-Asp-H: tLeu(P2) counterbalances Asp(P4) and Glu(P3) specific inhibitor truncation (2008), Biochem. Biophys. Res. Commun., 377, 757-762.
[Podichetty 2009] Podichetty, A.K.; Faust, A.; Kopka, K.; Wagner, S.; Schober, O.; Schaefers, M.; Haufe, G. Fluorinated isatin derivatives. Part 1: synthesis of new N-substituted (S)-5-[1-(2-methoxymethylpyrrolidinyl)sulfonyl]isatins as potent caspase-3 and -7 inhibitors (2009), Bioorg. Med. Chem., 17, 2680-2688.
[Dorai 2009] Dorai, H.; Kyung, Y.S.; Ellis, D.; Kinney, C.; Lin, C.; Jan, D.; Moore, G.; Betenbaugh, M.J. Expression of anti-apoptosis genes alters lactate metabolism of chinese hamster ovary cells in culture (2009), Biotechnol. Bioeng., 103, 592-608.
[Arisan 2009] Arisan, E.D.; Kutuk, O.; Tezil, T.; Bodur, C.; Telci, D.; Basaga, H. Small inhibitor of Bcl-2, HA14-1, selectively enhanced the apoptotic effect of cisplatin by modulating Bcl-2 family members in MDA-MB-231 breast cancer cells (2009), Breast Cancer Res. Treat., 119, 271-281.
[Mustonen 2009] Mustonen, H.; Puolakkainen, P.; Kemppainen, E.; Kiviluoto, T.; Kivilaakso, E. Taurocholate potentiates ethanol-induced NF-kappaB activation and inhibits caspase-3 activity in cultured rat gastric mucosal cells (2009), Digest. Dis. Sci., 54, 928-936.
[Jen 2009] Jen, C.Y.; Lin, C.Y.; Leu, S.F.; Huang, B.M. Cordycepin induced MA-10 mouse Leydig tumor cell apoptosis through caspase-9 pathway (2009), Evid. Based. Complement Alternat. Med., 2009, 1-10.
[Anathy 2009] Anathy, V.; Aesif, S.W.; Guala, A.S.; Havermans, M.; Reynaert, N.L.; Ho, Y.S.; Budd, R.C.; Janssen-Heininger, Y.M. Redox amplification of apoptosis by caspase-dependent cleavage of glutaredoxin 1 and S-glutathionylation of Fas (2009), J. Cell Biol., 184, 241-252.
[Frydrych 2008] Frydrych, I.; Mlejnek, P. Serine protease inhibitors N-alpha-tosyl-L-lysinyl-chloromethylketone (TLCK) and N-tosyl-L-phenylalaninyl-chloromethylketone (TPCK) do not inhibit caspase-3 and caspase-7 processing in cells exposed to pro-apoptotic inducing stimuli (2008), J. Cell. Biochem., 105, 1501-1506.
[Alam 2009] Alam, M.M.; Mohammad, A.A.; Shuaib, U.; Wang, C.; Ghani, U.; Schwindt, B.; Todd, K.G.; Shuaib, A. Homocysteine reduces endothelial progenitor cells in stroke patients through apoptosis (2009), J. Cereb. Blood Flow Metab., 29, 157-165.
[Hsiao 2009] Hsiao, Y.P.; Huang, H.L.; Lai, W.W.; Chung, J.G.; Yang, J.H. Antiproliferative effects of lactic acid via the induction of apoptosis and cell cycle arrest in a human keratinocyte cell line (HaCaT) (2009), J. Dermatol. Sci., 54, 175-184.
[Sharma 2008] Sharma, S.; Ravichandran, V.; Jain, P.K.; Mourya, V.K.; Agrawal, R.K. Prediction of caspase-3 inhibitory activity of 1,3-dioxo-4-methyl-2,3-dihydro-1h-pyrrolo[3,4-c] quinolines: QSAR study (2008), J. Enzyme Inhib. Med. Chem., 23, 424-431.
[Amantini 2008] Amantini, C.; Mosca, M.; Lucciarini, R.; Perfumi, M.C.; Santoni, G. Thiorphan-induced survival and proliferation of rat thymocytes by activation of Akt/survivin pathway and inhibition of caspase-3 activity (2008), J. Pharmacol. Exp. Ther., 327, 215-225.
[Chen 2009b] Chen, Y.W.; Lin, G.J.; Chia, W.T.; Lin, C.K.; Chuang, Y.P.; Sytwu, H.K. Triptolide exerts anti-tumor effect on oral cancer and KB cells in vitro and in vivo (2009), Oral Oncol., 45, 562-568.
[Li 2008] Li, C.; Wu, Z.; Liu, M.; Pazgier, M.; Lu, W. Chemically synthesized human survivin does not inhibit caspase-3 (2008), Protein Sci., 17, 1624-1629.
[Coiras 2008] Coiras, M.; Lopez-Huertas, M.R.; Mateos, E.; Alcami, J. Caspase-3-mediated cleavage of p65/RelA results in a carboxy-terminal fragment that inhibits IkappaBalpha and enhances HIV-1 replication in human T lymphocytes (2008), Retrovirology, 5, 109.
[Wang 2010a] Wang, Z.; Watt, W.; Brooks, N.A.; Harris, M.S.; Urban, J.; Boatman, D.; McMillan, M.; Kahn, M.; Heinrikson, R.L.; Finzel, B.C.; Wittwer, A.J.; Blinn, J.; Kamtekar, S.; Tomasselli, A.G. Kinetic and structural characterization of caspase-3 and caspase-8 inhibition by a novel class of irreversible inhibitors (2010), Biochim. Biophys. Acta, 1804, 1817-1831.
[Jiang 2011] Jiang, Y.; Hansen, T.V. Isatin 1,2,3-triazoles as potent inhibitors against caspase-3 (2011), Bioorg. Med. Chem. Lett., 21, 1626-1629.
[Wu 2011] Wu, Y.; Wang, D.; Wang, X.; Wang, Y.; Ren, F.; Chang, D.; Chang, Z.; Jia, B. Caspase 3 is activated through caspase 8 instead of caspase 9 during H2O2-induced apoptosis in HeLa cells (2011), Cell. Physiol. Biochem., 27, 539-546.
[Liu 2013] Liu, D.; Tian, Z.; Yan, Z.; Wu, L.; Ma, Y.; Wang, Q.; Liu, W.; Zhou, H.; Yang, C. Design, synthesis and evaluation of 1,2-benzisothiazol-3-one derivatives as potent caspase-3 inhibitors (2013), Bioorg. Med. Chem., 21, 2960-2967.
[Wu 2014] Wu, L.; Lu, M.; Yan, Z.; Tang, X.; Sun, B.; Liu, W.; Zhou, H.; Yang, C. 1,2-benzisothiazol-3-one derivatives as a novel class of small-molecule caspase-3 inhibitors (2014), Bioorg. Med. Chem., 22, 2416-2426.
[Li 2014] Li, Z.; Pan, Y.; Zhong, W.; Zhu, Y.; Zhao, Y.; Li, L.; Liu, W.; Zhou, H.; Yang, C. Synthesis and evaluation of N-acyl-substituted 1,2-benzisothiazol-3-one derivatives as caspase-3 inhibitors (2014), Bioorg. Med. Chem., 22, 6735-6745.
[Katao 2014] Katao, Y.; Shishido, M.; Inami, K.; Matsumoto, N.; Sawai, H. An inhibitory role for caspase-3 at the late stage of RANKL-induced osteoclast differentiation in RAW264 cells and mouse bone marrow macrophages (2014), Cell Biol. Int., 38, 723-728.
[Vickers 2013] Vickers, C.J.; Gonzalez-Paez, G.E.; Wolan, D.W. Selective detection and inhibition of active caspase-3 in cells with optimized peptides (2013), J. Am. Chem. Soc., 135, 12869-12876.
[Samiulla 2012] Samiulla, D.S.; Naidu, A.; Rao, G.V.; Ramachandra, M. Discovery of indole tetrafluorophenoxymethylketone-based potent novel small molecule inhibitors of caspase-3 (2012), Org. Med. Chem. Lett., 2, 27.
[Eda 2019] Eda, S.R.; Veeramachaneni, G.K.; Bondili, J.S.; Jinka, R. Screening of caspase-3 inhibitors from natural molecule database using e-pharmacophore and docking studies (2019), Bioinformation, 15, 240-245 .